# The Putative Spanin5 (Spanin5) Family (TC 1.M.5)

Transporter Classification Database family. Class 1: Channels/Pores; subclass 1.M: .

The Putative Spanin5 (Spanin5) Family

This family initially consisted of a single pair of proteins, both designated 'spanin' in the NCBI and UniProt databases, and both having an N-terminal TMS. They are from Burkholderia phage BcepF1 and are encoded by adjacent genes. More homoogues have since been discovered, and some are included in TCDB. They probably all consist of two proteins, one about 100 - 110 aas long, and the other of about 60 aas, also with one N-terminal TMS.